MNXR198753: dimethylsulfone monooxygenase

Reaction: FMNH2 + dimethyl sulfone + O2 = FMN + formaldehyde + methanesulfinate + 2 H(+) + H2O
Mass and charge balanced.
EC numbers: 1.14.14.35 (dimethylsulfone monooxygenase)

The same reaction in each source database:
- MetaCyc RXN-14709: dimethyl sulfone + dioxygen + FMNH2 => H2O + methanesulfinate + formaldehyde + FMN + 2 H+
- Rhea 50716: dimethyl sulfone + FMNH2 + O2 = methanesulfinate + FMN + formaldehyde + H2O + 2 H(+)
